MNXR132922: methionyl aminopeptidase

Reaction: Gly-Met-Met + L-methionine = Met-Gly-Met-Met + H2O
Mass and charge balanced.
EC numbers: 3.4.11.18 (methionyl aminopeptidase)

The same reaction in each source database:
- SABIO-RK 6747: H2O + Met-Gly-Met-Met = L-Methionine + Gly-Met-Met
